A mathematical model

Component R
  values: R = 0.5 ng ml, h = 12 first order rate constant, c = 100 pg ml hr, b1 = 1.29 first order rate constant
  d(R)/dtime = (c - h * T) * (1 - H) - b1 * R
  x = T - c / h
  H = {1 if x > 0; otherwise 0}
Component L
  values: L = 22 ng ml, g1 = 10 first order rate constant, b2 = 0.97 first order rate constant
  d(L)/dtime = g1 * R - b2 * L
Component T
  values: T = 15 pg ml, g2 = 0.7 first order rate constant, b3 = 1.39 first order rate constant
  d(T)/dtime = g2 * L - b3 * T

This is Hypothalamic regulation of pituitary secretion of luteinizing hormone. II. Feedback control of gonadotropin secretion (CellML model).

Publication: PMID 6986927

In human males the secretion of luteinizing hormone (LH) from the anterior pituitary gland is principally controlled by luteinizing hormone releasing hormone (LHRH) which, itself, is secreted by the hypothalamus. LH in turn influences the secretion of testosterone by the testes, which then has a feedback effect on secretion of its precursor hormones LHRH and LH.
In the paper described here, William Smith proposes a simple mathematical model incorporating a negative feedback loop to describe the kinetics of the hormone cascade in the secretion of testosterone (as summarised in the figure below).
The complete original paper reference is cited below:
Hypothalamic regulation of pituitary secretion of luteinizing hormone. II. Feedback control of gonadotropin secretion, William R. Smith, 1980, Bulletin of Mathematical Biology , 42, 57-78. (A PDF version of the article is available to journal subscribers on the Bulletin of Mathematical Biology website.) PubMed ID: 6986927